Possible Homo sapiens genes, matched automatically to the figure's text: NLRP1, AIM2, GSDMD

Caption: Activation Mechanisms of NLRP1 and AIM2 Inflammasomes. This figure contrasts the activation of two other key inflammasomes. The NLRP1 inflammasome is activated by sensing pathogenic functions that lead to its auto-cleavage. The AIM2 inflammasome is activated by directly binding to double-stranded DNA in the cytosol. Both pathways converge on caspase-1 activation to trigger inflammation and pyroptosis. ASC, apoptosis-associated speck-like protein; CARD, caspase-recruitment domain
Paper: Effects of exercise on neuroinflammation in age-related neurodegenerative disorders. Yiping Su, et al. Eur J Med Res. 2025;30(NA). PMC12482578, F7
Pathway figure: Activation Mechanisms of NLRP1 and AIM2 Inflammasomes
